(S)-3-hydroxy-(9Z)-hexadecenoyl-CoA (cpd34299) in ModelSEED biochemistry

formula C37H60N7O18P3S, charge -4, mass 1015.898; SMILES CCCCCC/C=C\CCCCC[C@H](O)CC(=O)SCCNC(=O)CCNC(=O)[C@H](O)C(C)(C)COP(=O)([O-])OP(=O)([O-])OC[C@H]1O[C@@H](n2cnc3c(N)ncnc32)[C@H](O)[C@@H]1OP(=O)([O-])[O-]; InChIKey ZIRSQPAPHGZDIL-VSCXGISKSA-J

Synonyms: (S)-3-hydroxy-16:1-delta9-CoA; (S)-3-hydroxy-9-cis-hexadecenoyl-CoA

MetaCyc CPD-19155

Formed in:
- NADH + H+ + 3-oxo-(9Z)-hexadecenoyl-CoA <=> NAD + (S)-3-hydroxy-(9Z)-hexadecenoyl-CoA (rxn40898)
- H2O + (2E,9Z)-hexadecenoyl-CoA <=> (S)-3-hydroxy-(9Z)-hexadecenoyl-CoA (rxn45642)